KCS5, 3-ketoacyl-CoA synthase 5 (Arabidopsis thaliana)

Lipid-related gene in the LIPID MAPS Proteome Database (LMP009705). Gene ID 839131. UniProt Q9C6L5.

Synonyms: 3-ketoacyl-CoA synthase 5; CER60; ECERIFERUM 60; F2J7.9; F2J7_9; KCS5
Alternate names: 3-ketoacyl-CoA synthase 5
EC Number: 2.3.1.199
Summary: Encodes KCS5, a member of the 3-ketoacyl-CoA synthase family involved in the biosynthesis of VLCFA (very long chain fatty acids).
Catalytic Activity: A very-long-chain acyl-CoA + malonyl-CoA = CoA + a very-long-chain 3-oxoacyl-CoA + CO(2).
Enzyme Regulation: Inhibited by K3 herbicides such as alachlor, allidochlor, anilofos, cafenstrole and flufenacet. {ECO:0000269 PubMed:15277688}.
Function: Mediates mostly the synthesis of VLCFAs from 26 to 30 carbons in length (e.g. C20:1, C26, C28, C30). {ECO:0000269 PubMed:15277688}.
Induction: Repressed by herbicides such as flufenacet and benfuresate. {ECO:0000269 PubMed:12916765}.
Pathway: Lipid metabolism; fatty acid biosynthesis.
Ptm: Ubiquitinated. {ECO:0000269 PubMed:19292762}.
Similarity: Belongs to the chalcone/stilbene synthases family. {ECO:0000305}.
Similarity: Contains 1 FAE (fatty acid elongase) domain. {ECO:0000305}.
Subcellular Location: Membrane {ECO:0000269 PubMed:15277688}; Multi-pass membrane protein {ECO:0000269 PubMed:15277688}.
KEGG pathways: Biosynthesis of secondary metabolites; Fatty acid elongation
BioCyc pathways: very long chain fatty acid biosynthesis I
GO function: fatty acid elongase activity (IDA)
GO process: fatty acid biosynthetic process (IEA); pollen tube development (IMP); response to cold (IEP); response to light stimulus (IEP)
GO component: endoplasmic reticulum (IDA); integral component of membrane (IEA); membrane (IDA)
Domains: 3-Oxoacyl-[acyl-carrier-protein (ACP)] synthase III C-terminal; FAE1/Type III polyketide synthase-like protein; Thiolase-like; Thiolase-like, subgroup; Very-long-chain 3-ketoacyl-CoA synthase